tenuazonic acid biosynthetic gene cluster (FunBGCs FBGC00255)

Organism: Gloeophyllum trabeum ATCC 11539
Core enzymes: NRPS-PKS

Genes, in cluster order
- GtTAS1 (GLOTRDRAFT_9220; XP_007868147.1): nonribosomal peptide synthetase-polyketide synthase GtTAS1

References: PMID 36692171, doi:10.1021/acschembio.2c00830